phosphorylcholine phosphatase phosphochlorylcholine phosphatase (pchP, PA5292); also called pcP

Organism: Pseudomonas aeruginosa PAO1
Location: Unknown
General function: biological_process
Specific function: molecular_function

Gene Ontology
Component: cellular_component
Function: molecular_function
Process: biological_process